Organism: Homo sapiens

Regulation collected from pathway and interaction resources:
MYCN (N-myc proto-oncogene protein) induces transcription of [this gene product] [TransmiR; PMID 17943719, 19351822, 20080637]
E2F1 (Transcription factor E2F1) induces transcription of [this gene product] [TransmiR; PMID 17135249, 19066217]
MYC (Myc proto-oncogene protein) induces transcription of [this gene product] [ENCODE, TransmiR; PMID 17943719, 19066217]
AR (Androgen receptor) induces transcription of [this gene product] [TransmiR; PMID 27501757]
BMPR1A (Bone morphogenetic protein receptor type-1A) induces transcription of [this gene product] [TransmiR; PMID 24068957]
CCND1 (G1/S-specific cyclin-D1) induces transcription of [this gene product] [TransmiR; PMID 28090171]
CEBPB (CCAAT/enhancer-binding protein beta) represses transcription of [this gene product] [TransmiR; PMID 26868909]
E2F2 (Transcription factor E2F2) induces transcription of [this gene product] [TransmiR; PMID 17135249]
E2F3 (Transcription factor E2F3) induces transcription of [this gene product] [TransmiR; PMID 17135249]
ELK1 (ETS domain-containing protein Elk-1) induces transcription of [this gene product] [TransmiR; PMID 26472816]
ESR1 (Estrogen receptor) induces transcription of [this gene product] [TransmiR; PMID 19706389]
HES1 (Transcription factor HES-1) induces transcription of [this gene product] [TransmiR; PMID 23998804]
MAPK14 (Mitogen-activated protein kinase 14) regulates transcription of [this gene product] [TransmiR; PMID 22828869]
MAX (Protein max) represses transcription of [this gene product] [ENCODE, TransmiR; PMID 21806958]
MNT (Max-binding protein MNT) represses transcription of [this gene product] [TransmiR; PMID 21806958]
MXI1 (Max-interacting protein 1) represses transcription of [this gene product] [ENCODE, TransmiR; PMID 21806958]
NANOG (Homeobox protein NANOG) induces transcription of [this gene product] [TransmiR; PMID 25392304]
NKX2-5 (Homeobox protein Nkx-2.5) induces transcription of [this gene product] [TransmiR; PMID 19148830]
PIM1 (Serine/threonine-protein kinase pim-1) induces transcription of [this gene product] [TransmiR; PMID 23749113]
RELA (Transcription factor p65) induces transcription of [this gene product] [TransmiR; PMID 20144951]
RUNX1 (Runt-related transcription factor 1) represses transcription of [this gene product] [TransmiR; PMID 17589498]
SMAD3 (SMAD family member 3) induces transcription of [this gene product] [TransmiR; PMID 24378993]
SP1 (Transcription factor Sp1) regulates transcription of [this gene product] [ENCODE, TransmiR; PMID 21806958]
SPI1 (Transcription factor PU.1) represses transcription of [this gene product] [TransmiR; PMID 21897363]
SREBF2 (Sterol regulatory element-binding protein 2) induces transcription of [this gene product] [TransmiR; PMID 25550452]
STAT3 (Signal transducer and activator of transcription 3) induces transcription of [this gene product] [TransmiR; PMID 19390056]
STAT5A (Signal transducer and activator of transcription 5A) induces transcription of [this gene product] [TransmiR; PMID 22389215]
TFAP2A (Transcription factor AP-2-alpha) induces transcription of [this gene product] [TransmiR; PMID 24068957]
TLX1 (T-cell leukemia homeobox protein 1) induces transcription of [this gene product] [TransmiR; PMID 19148830]
TLX3 (T-cell leukemia homeobox protein 3) induces transcription of [this gene product] [TransmiR; PMID 19148830]
TP53 (Cellular tumor antigen p53) represses transcription of [this gene product] [TransmiR; PMID 19696742]

Target: hsa-miR-18a*
Identifier: MIMAT0002891